Urea degradation in Staphylococcus aureus (strain JH9)

Class: Nitrogen metabolism

Sub-pathway: CO(2) and NH(3) from urea (urease route)
Step 1 of 1: Urease subunit gamma, gene ureA (SaurJH9_2312), UniProt A5IV69, EC 3.5.1.5
  urea + 2 H2O + H(+) = hydrogencarbonate + 2 NH4(+) [RHEA:20557]
  Location: Cytoplasm
  Evidence for the pathway: by sequence model
Step 1 of 1: Urease subunit beta, gene ureB (SaurJH9_2313), UniProt A5IV70, EC 3.5.1.5
  urea + 2 H2O + H(+) = hydrogencarbonate + 2 NH4(+) [RHEA:20557]
  Location: Cytoplasm
  Evidence for the pathway: by sequence model
Step 1 of 1: Urease subunit alpha, gene ureC (SaurJH9_2314), UniProt A5IV71, EC 3.5.1.5
  urea + 2 H2O + H(+) = hydrogencarbonate + 2 NH4(+) [RHEA:20557]
  Cofactors: Ni cation
  Location: Cytoplasm
  Evidence for the pathway: by sequence model
